MONOMER0-4142 (cpd36781) in ModelSEED biochemistry

formula C10H13N4O4R4S2, charge 1; SMILES *[NH2+][C@H]1CSSC[C@@H](C(*)=O)NC(=O)[C@H](*)NC(=O)[C@H](*)NC1=O

MetaCyc MONOMER0-4142

Formed in:
- Ubiquinones + DSBBPROT-MONOMER <=> Ubiquinols + MONOMER0-4142 (rxn41568)
- Menaquinones + DSBBPROT-MONOMER <=> Menaquinols + MONOMER0-4142 (rxn41921)